Hoxb7: innate immunity interactions
Curated in InnateDB. Organism: Mus musculus.

- Phc2 interacts with Hoxb7 (physical association; Hoxb7 dna). chromatin immunoprecipitation assay, embryo, PMID 16024804